MNXR168526: reaction in the MetaNetX namespace

Reaction: a 1,2-diacyl-sn-glycero-3-phosphocholine (MNXM1364390) + 1-O-alkyl-2-acetylglycerol (MNXM413502) = a monoacyl-sn-glycero-3-phosphocholine (MNXM151802) + 1-O-alkyl-2-acetyl-3-acylglycerol (MNXM1561111)
Not balanced or not checked.
Compounds:
- a 1,2-diacyl-sn-glycero-3-phosphocholine (MNXM1364390; chebi:57643), C10H18NO8P*2, charge 0, SMILES [*]C(=O)OC[C@H](COP(=O)([O-])OCC[N+](C)(C)C)OC([*])=O
- 1-O-alkyl-2-acetylglycerol (MNXM413502; chebi:75882), C5H9O4*, charge 0, SMILES [*]OCC(CO)OC(C)=O
- a monoacyl-sn-glycero-3-phosphocholine (MNXM151802; chebi:84465), C8H18NO6P*2, charge 0, SMILES [*]OC[C@H](COP(=O)([O-])OCC[N+](C)(C)C)O[*]
- 1-O-alkyl-2-acetyl-3-acylglycerol (MNXM1561111; chebi:189574), C6H8O5*2, charge 0, SMILES [*]OCC(COC([*])=O)OC(C)=O

The same reaction in each source database:
- Rhea 44476: 1-O-alkyl-2-acetylglycerol + a 1,2-diacyl-sn-glycero-3-phosphocholine = 1-O-alkyl-2-acetyl-3-acylglycerol + a monoacyl-sn-glycero-3-phosphocholine
